Organism: Mus musculus
Source: PhosphoSitePlus kinase-substrate dataset
Notation: residue and position, then seven residues on each side, with modifiable residues in lower case

Substrates (5):
- Amot (angiomotin): S176 QGHVRSLsERLMQMs (in vivo)
- Cdk8 (cyclin dependent kinase 8): S62 EGTGISMsACREIAL in Pkinase (in vivo and in vitro, human kinase)
- Mtf1 (metal response element binding transcription factor 1): S151 EGCPRtYsTAGNLRT in zf-C2H2 (in vitro, human kinase)
- Wwtr1 (WW domain containing transcription regulator 1): S89 AQHVRSHssPAsLQL (in vivo)
- Yap1 (yes-associated protein 1): S112 PQHVRAHssPAsLQL (in vivo and in vitro, human kinase); S382 TyHSRDEstDsGLSM (in vivo, human kinase); S112 PQHVRAHssPAsLQL (in vivo and in vitro)

Kinase: Lats1 (large tumor suppressor)
